Pathway: protoporphyrin-IX biosynthesis
Organism: Actinobacillus pleuropneumoniae serotype 5b (strain L20)

Class: Porphyrin-containing compound metabolism

Sub-pathway: 5-aminolevulinate from L-glutamyl-tRNA(Glu)
Step 1 of 2: Glutamyl-tRNA reductase, gene hemA (APL_0404), UniProt A3MZC2, EC 1.2.1.70
  (S)-4-amino-5-oxopentanoate + tRNA(Glu) + NADP(+) = L-glutamyl-tRNA(Glu) + NADPH + H(+) [RHEA:12344]
  Function: Catalyzes the NADPH-dependent reduction of glutamyl-tRNA(Glu) to glutamate 1-semialdehyde (GSA).
  Evidence for the pathway: by sequence model
Step 2 of 2: Glutamate-1-semialdehyde 2,1-aminomutase, gene hemL (APL_1555), UniProt A3N2K3, EC 5.4.3.8
  (S)-4-amino-5-oxopentanoate = 5-aminolevulinate [RHEA:14265]
  Cofactors: pyridoxal 5'-phosphate
  Location: Cytoplasm
  Evidence for the pathway: by sequence model

Sub-pathway: coproporphyrinogen-III from 5-aminolevulinate
Step 4 of 4: Uroporphyrinogen decarboxylase, gene hemE (APL_0112), UniProt A3MYI4, EC 4.1.1.37
  uroporphyrinogen III + 4 H(+) = coproporphyrinogen III + 4 CO2 [RHEA:19865]
  Location: Cytoplasm
  Function: Catalyzes the decarboxylation of four acetate groups of uroporphyrinogen-III to yield coproporphyrinogen-III.
  Evidence for the pathway: by sequence model
